MNXR175889: RXN-11044.c

Reaction: L-selenomethionine = L-selenocysteine
Not balanced or not checked.
Compounds:
- L-selenomethionine (MNXM1676; chebi:62621), C5H11NO2Se, charge 0, SMILES C[Se]CC[C@H]([NH3+])C(=O)[O-]
- L-selenocysteine (MNXM732923; chebi:57843), C3H7NO2Se, charge 0, SMILES [NH3+][C@@H](C[SeH])C(=O)[O-]

The same reaction in each source database:
- ModelSEED rxn21340 (RXN-11044.c): Selenocysteine = Selenomethionine
